7H-dibenzo(c,g)carbazole
Homo sapiens, Comparative Toxicogenomics Database, MeSH C013478

7H-dibenzo(c,g)carbazole results in increased expression of mRNA:
- CYP1A1 (PMID 23639521)

Interactions in context:
- 7H-dibenzo(c,g)carbazole promotes the reaction [Benzo(a)pyrene results in increased expression of CYP1A1 mRNA] (PMID 23639521)
- Benzo(a)pyrene promotes the reaction [7H-dibenzo(c,g)carbazole results in increased expression of CYP1A1 mRNA] (PMID 23639521)
- CYP1A1 protein affects the metabolism of and results in increased activity of 7H-dibenzo(c,g)carbazole (PMID 15534862)
- CYP1A1 protein results in decreased susceptibility to [Benzo(a)pyrene co-treated with 7H-dibenzo(c,g)carbazole] (PMID 23639521)
- CYP1A2 protein affects the metabolism of and results in increased activity of 7H-dibenzo(c,g)carbazole (PMID 15534862)
